5-hydroxythalidomide
Macaca fascicularis, Comparative Toxicogenomics Database, MeSH C544471

Interactions in context:
- [CYP3A4 protein results in increased hydroxylation of Thalidomide] which results in increased chemical synthesis of 5-hydroxythalidomide (PMID 20443640)
- [CYP3A5 protein results in increased hydroxylation of Thalidomide] which results in increased chemical synthesis of 5-hydroxythalidomide (PMID 20443640)
